hsa-miR-5010-5p
Homo sapiens, miRTarBase

Content: experimentally tested microRNA to target interactions; genes are those of the organism named

Weak evidence from HITS-CLIP, PMID 19536157 (1):
TAOK1

Weak evidence from HITS-CLIP, PMID 23313552 (3):
CHST6, MINK1, TBXA2R

Weak evidence from HITS-CLIP, PMID 23824327 (7):
CCNF, CD40LG, CLPB, FNBP1, HOXB5, P3H2, RSRC1

Weak evidence from HITS-CLIP, PMID 27418678 (1):
- REEP3 (receptor accessory protein 3)

Weak evidence from HITS-CLIP, PMID 28735896 (1):
ETV3

Weak evidence from PAR-CLIP, PMID 20371350 (8):
- CDADC1 (cytidine and dCMP deaminase domain containing 1)
- COL1A2 (collagen type I alpha 2 chain)
- HNRNPAB (heterogeneous nuclear ribonucleoprotein A/B)
- LPCAT3 (lysophosphatidylcholine acyltransferase 3)
- PRELP (proline and arginine rich end leucine rich repeat protein)
- RAP1GAP2 (RAP1 GTPase activating protein 2)
- RPP25 (ribonuclease P/MRP subunit p25)
- VPS37D (VPS37D subunit of ESCRT-I)

Weak evidence from PAR-CLIP, PMID 21572407 (2):
FAM222B, ORMDL3

Weak evidence from PAR-CLIP, PMID 22012620 (1):
AR

Weak evidence from PAR-CLIP, PMID 22100165 (1):
WNT9B

Weak evidence from PAR-CLIP, PMID 22291592 (1):
- PADI1 (peptidyl arginine deiminase 1)

Weak evidence from PAR-CLIP, PMID 23446348 (4):
- DIRAS2 (DIRAS family GTPase 2)
- GDI1 (GDP dissociation inhibitor 1)
- MAP7D1 (MAP7 domain containing 1)
- SLC35E1 (solute carrier family 35 member E1)

Weak evidence from PAR-CLIP, PMID 23592263 (84):
STK38, ILK, RAB15, C19orf47, HACD2, SLC35H1, SF3B3, SPATA6, ZBTB7A, NAA50, NDOR1, ARIH1, IGF1R, MTHFR, PRRC2B, PRP4K, B3GALNT2, DYRK2, CITED4, RTBDN, NKAPD1, POTEM, FN3K, RICTOR, POLD3,
PLEKHA3, CALML3, MAPK13, SUMO1, THSD4, PTPRF, KLHL28, RREB1, UBE2V1, ANK1, PKM, MYL12A, SUV39H1, GATAD2A, ABCC6, NCR3LG1, SLC47A1, MEN1, ACTB, UBA1, KMT2D, CAMK2A, GRINA, VSIR, PKNOX2,
SIX3, FOSL1, PIEZO1, DDA1, GRWD1, RPS6KA4, TMEM50A, CLIP2, AGO2, EFNA3, STMN3, DPH2, PGPEP1, SNU13, METTL6, SERBP1, DDX6, SLC4A2, PEDS1-UBE2V1, RGP1, UBE2N, DLGAP3, JADE2, POTEG, ANKRD13B,
CD3E, LRRC58, PIN1, CALR, SYT7, PEDS1, SETD1B, STOML3, BRPF1

Weak evidence from PAR-CLIP, PMID 24398324 (2):
RAB11FIP4, PHLDA3

Weak evidence from PAR-CLIP, PMID 26701625 (35):
- AP2M1 (adaptor related protein complex 2 subunit mu 1)
- ARHGDIA (Rho GDP dissociation inhibitor alpha)
- ARPP19 (cAMP regulated phosphoprotein 19)
- ATPAF1 (ATP synthase mitochondrial F1 complex assembly factor 1)
- CASTOR2 (cytosolic arginine sensor for mTORC1 subunit 2)
- CPSF7 (cleavage and polyadenylation specific factor 7)
- E2F4 (E2F transcription factor 4)
- FBRS (fibrosin)
- FKBP8 (FKBP prolyl isomerase 8)
- KCNH2 (potassium voltage-gated channel subfamily H member 2)
- MPP2 (MAGUK p55 scaffold protein 2)
- MYH14 (myosin heavy chain 14)
- NFIX (nuclear factor I X)
- NGFR (nerve growth factor receptor)
- ONECUT3 (one cut homeobox 3)
- PIP4K2C (phosphatidylinositol-5-phosphate 4-kinase type 2 gamma)
- PLEKHM1 (pleckstrin homology and RUN domain containing M1)
- PSAP (prosaposin)
- PTPA (protein phosphatase 2 phosphatase activator)
- PTPN6 (protein tyrosine phosphatase non-receptor type 6)
- R3HDM4 (R3H domain containing 4)
- RNF40 (ring finger protein 40)
- SARS1 (seryl-tRNA synthetase 1)
- SENP2 (SUMO specific peptidase 2)
- SFN (stratifin)
- STK4 (serine/threonine kinase 4)
- SUSD6 (sushi domain containing 6)
- SZRD1 (SUZ RNA binding domain containing 1)
- TMEM127 (transmembrane protein 127)
- TMEM54 (transmembrane protein 54)
- TOR4A (torsin family 4 member A)
- UBE2Z (ubiquitin conjugating enzyme E2 Z)
- UBL5 (ubiquitin like 5)
- UBTF (upstream binding transcription factor)
- ZFP36 (ZFP36 zinc finger CCCH-type)

Weak evidence from PAR-CLIP, PMID 27292025 (3):
PHB2, TLN1, TMEM184B
